# BLOC-3 complex
Organism: Mus musculus
Complex Portal accession: CPX-5083
Also called: Biogenesis of Lysosome-related Organelles Complex-3
Assembly: Heterodimer

A guanine exchange factor (GEF) complex required for the biogenesis of specialized organelles of the endosomal-lysosomal system, such as melanosomes and platelet dense granules. Acts as GEF for Rab32 (Q9CZE3) and Rab38 (Q8QZZ8), promoting the exchange of GDP to GTP, converting them into an active GTP-bound form and inducing their recruitment to membrane. Once active, both interact with the AP-1, the AP-3 and the BLOC-2 (CPX-5084) adaptor complexes, to regulate cargo delivery to nascent melanosomes and platelet dense granules.

Properties: Hps1 and Hps4 interact directly to form a 1:1 heterodimer with an asymmetric shape. MW: 140- 175 kDa

Gene Ontology: platelet dense granule organization (GO:0060155); BLOC-3 complex (GO:0031085); cytoplasm (GO:0005737); guanyl-nucleotide exchange factor activity (GO:0005085); melanosome assembly (GO:1903232)

Components:
Hps1 (BLOC-3 complex member HPS1, UniProt O08983), 1 copy
Hps4 (BLOC-3 complex member HPS4, UniProt Q99KG7), 1 copy

Evidence: biological system reconstruction evidence based on orthology evidence used in manual assertion (ECO:0005544)
References: PMID 23247405, PMID 23174301, PMID 23726022, PMID 20048159, PMID 30387913